MNXR104173: Chondroitin 4-sulfotransferase, Golgi apparatus

Reaction: 2 adenosine 3',5'-bisphosphate + Chondroitin sulfate A (GalNAc4S-GlcA), B (IdoA2S-GalNAc4S), and E (GalNAc4,6diS-GlcA), precursor 1 = 2 3'-phosphoadenylyl sulfate + Chondroitin sulfate precursor (GalNAc-GlcA-(Gal)2-Xyl-L-Ser (protein))
Not balanced or not checked.

The same reaction in each source database:
- BiGG S4T1g (Chondroitin 4-sulfotransferase, Golgi apparatus): 2 H+ + Chondroitin sulfate A (GalNAc4S-GlcA), B (IdoA2S-GalNAc4S), and E (GalNAc4,6diS-GlcA), precursor 1 + 2 Adenosine 3',5'-bisphosphate = Chondroitin sulfate precursor (GalNAc-GlcA-(Gal)2-Xyl-L-Ser (protein)) + 2 3'-Phosphoadenylyl sulfate
